# Mas-related G-protein coupled receptor MRG
KEGG ortholog K04324
Symbol: MAS1L

Functional classification:
* KEGG Orthology (KO) > Brite Hierarchies > Protein families: signaling and cellular processes > G protein-coupled receptors
* G protein-coupled receptors > Rhodopsin family > Others > Mas proto-oncogene and Mas-related (MRGs)

Genes in model organisms:
* Homo sapiens (human): MAS1L

References:
* Monnot C et al. Cloning and functional characterization of a novel mas-related gene, modulating intracellular angiotensin II actions. Mol Endocrinol 5:1477-87 (1991) PMID:1723144
